Pathway figure: Rho Family GTPases and Rho GEFs in Glucose Homeostasis
Paper: Rho Family GTPases and Rho GEFs in Glucose Homeostasis. Polly A. Machin, et al. Cells. 2021 Apr;10(4):915. PMC8074089, F4
Candidate Homo sapiens genes, from OCR of the figure and alias matching: RAC1, PTEN, PDK1, IRS1, GRB10
Candidate Mus musculus genes, from OCR of the figure and alias matching: Rac1, Pten, Pdk1, Irs1, Grb10

Caption: P-Rex family Rac GEFs in insulin signaling. Insulin activates the insulin receptor (IR), leading to receptor conformational changes which promote transphosphorylation and subsequent activation of the receptor tyrosine kinase activity. Insulin receptor substrate-1 (IRS1) is phosphorylated and recruits PI3K to the plasma membrane. Class 1 PI3Ks phosphorylate PtdIns(4,5)P2 to generate PIP3 []. PIP3 promotes the translocation of PDK1 and Akt to the membrane through interaction with the PH domains, and phosphorylation of Akt by PDK1 and mTORC2 (PDK2) leads to the full activation of Akt. P-Rex1 and P-Rex2 are direct binding partners of mTORC1 and mTORC2 [], both of which are important effectors of the insulin-signaling pathway. Both P-Rex proteins activate Rac1, and P-Rex1 has been implicated in the insulin-dependent translocation of GLUT4 to the plasma membrane in adipocytes []. P-Rex2 has been identified to inhibit PTEN through a mechanism independent of the GEF activity, and thus regulates the PIP3 signal [,]. Inversely, PTEN also inhibits P-Rex2 []. Figure made with BioRender.
